Ortholog: niddamycin polyketide synthase 1
KEGG ortholog K16372
Symbol: nidA1

## Pathways
Type I polyketide structures (map01052)
